Data on one enzyme class from the literature (BRENDA)
Reaction: UDP-N-acetyl-D-glucosamine + beta-D-galactosyl-(1->3)-[N-acetyl-D-glucosaminyl-(1->6)]-N-acetyl-D-galactosaminyl-R = UDP + N-acetyl-beta-D-glucosaminyl-(1->3)-beta-D-galactosyl-(1->3)-[N-acetyl-beta-D-glucosaminyl-(1->6)]-N-acetyl-D-galactosaminyl-R

Natural substrates and products:
- UDP-N-acetyl-D-glucosamine + beta-D-galactosyl-1,3-(N-acetyl-D-glucosaminyl-1,6)-N-acetyl-D-galactosaminyl-R -> UDP + N-acetyl-beta-D-glucosaminyl-1,3-beta-D-galactosyl-1,3-(N-acetyl-D-glucosaminyl-1,6)-N-acetyl-D-galactosaminyl-R (enzyme plays essential role in the expression of the MECA-79-positive, high endothelial venule-specific L-selectin ligands required for lymphocyte homing); Mus musculus, Homo sapiens [Yeh 2001]
- UDP-N-acetyl-D-glucosamine + beta-D-galactosyl-1,3-(N-acetyl-D-glucosaminyl-1,6)-N-acetyl-D-galactosaminyl-R -> UDP + N-acetyl-beta-D-glucosaminyl-1,3-beta-D-galactosyl-1,3-(N-acetyl-D-glucosaminyl-1,6)-N-acetyl-D-galactosaminyl-R (involved in elongation of O-glycan cores during mucin biosynthesis); Rattus norvegicus, Sus scrofa, Homo sapiens [Schachter 1989, Yeh 2001]

Substrates and products:
- UDP-N-acetyl-D-glucosamine + antifreeze glycoprotein -> UDP + N-acetyl-beta-D-glucosaminyl-1,3-antifreeze glycoprotein; Rattus norvegicus, Sus scrofa [Schachter 1989]
- UDP-N-acetyl-D-glucosamine + beta-D-galactosyl-1,3-(N-acetyl-D-glucosaminyl-1,6)-N-acetyl-D-galactosaminyl-benzyl -> UDP + N-acetyl-beta-D-glucosaminyl-1,3-beta-D-galactosyl-1,3-(N-acetyl-D-glucosaminyl-1,6)-N-acetyl-D-galactosaminyl-benzyl; Rattus norvegicus, Sus scrofa, Homo sapiens [Schachter 1989, Brockhausen 1983, Brockhausen 1991a, Brockhausen 1991b, Vavasseur 1994]
- UDP-N-acetyl-D-glucosamine + beta-D-galactosyl-1,3-(N-acetyl-D-glucosaminyl-1,6)-N-acetyl-D-galactosaminyl-o-nitrophenyl -> UDP + N-acetyl-beta-D-glucosaminyl-1,3-beta-D-galactosyl-1,3-(N-acetyl-D-glucosaminyl-1,6)-N-acetyl-D-galactosaminyl-o-nitrophenyl; Rattus norvegicus, Sus scrofa [Schachter 1989, Brockhausen 1983]
- UDP-N-acetyl-D-glucosamine + beta-D-galactosyl-1,3-(N-acetyl-D-glucosaminyl-1,6)-N-acetyl-D-galactosaminyl-p-nitrophenyl -> UDP + N-acetyl-beta-D-glucosaminyl-1,3-beta-D-galactosyl-1,3-(N-acetyl-D-glucosaminyl-1,6)-N-acetyl-D-galactosaminyl-p-nitrophenyl; Rattus norvegicus, Sus scrofa, Homo sapiens [Schachter 1989, Higgins 1991, Brockhausen 1983, Yeh 2001]
- UDP-N-acetyl-D-glucosamine + beta-D-galactosyl-1,3-(N-acetyl-D-glucosaminyl-1,6)-N-acetyl-D-galactosaminyl-R -> UDP + N-acetyl-beta-D-glucosaminyl-1,3-beta-D-galactosyl-1,3-(N-acetyl-D-glucosaminyl-1,6)-N-acetyl-D-galactosaminyl-R; Homo sapiens, Mus musculus [Higgins 1991, Brockhausen 1991a, Brockhausen 1991b, Yeh 2001]
- UDP-N-acetyl-D-glucosamine + beta-D-galactosyl-1,3-(N-acetyl-D-glucosaminyl-1,6)-N-acetyl-D-galactosaminyl-R -> UDP + N-acetyl-beta-D-glucosaminyl-1,3-beta-D-galactosyl-1,3-(N-acetyl-D-glucosaminyl-1,6)-N-acetyl-D-galactosaminyl-R (R. not H); Rattus norvegicus, Sus scrofa [Schachter 1989]
- UDP-N-acetyl-D-glucosamine + beta-D-galactosyl-1,3-(N-acetyl-D-glucosaminyl-1,6)-N-acetyl-D-galactosaminyl-R -> UDP + N-acetyl-beta-D-glucosaminyl-1,3-beta-D-galactosyl-1,3-(N-acetyl-D-glucosaminyl-1,6)-N-acetyl-D-galactosaminyl-R (i.e. core class 2); Rattus norvegicus, Sus scrofa, Homo sapiens [Schachter 1989, Brockhausen 1983, Vavasseur 1994, Yeh 2001]
- UDP-N-acetyl-D-glucosamine + beta-D-galactosyl-1,3-(N-acetyl-D-glucosaminyl-1,6)-N-acetyl-D-galactosaminyl-R -> UDP + N-acetyl-beta-D-glucosaminyl-1,3-beta-D-galactosyl-1,3-(N-acetyl-D-glucosaminyl-1,6)-N-acetyl-D-galactosaminyl-R (polypeptide from mucin or antifreeze glycoprotein); Rattus norvegicus, Sus scrofa [Schachter 1989]
- UDP-N-acetyl-D-glucosamine + beta-D-galactosyl-1,3-(N-acetyl-D-glucosaminyl-1,6)-N-acetyl-D-galactosaminyl-R -> UDP + N-acetyl-beta-D-glucosaminyl-1,3-beta-D-galactosyl-1,3-(N-acetyl-D-glucosaminyl-1,6)-N-acetyl-D-galactosaminyl-R (substrate specificity); Rattus norvegicus, Sus scrofa [Schachter 1989]
- UDP-N-acetyl-D-glucosamine + beta-D-galactosyl-1,3-N-acetyl-D-galactosaminyl-p-nitrophenyl -> UDP + beta-D-galactosyl-1,3-(N-acetyl-beta-D-glucosaminyl-1,6)-N-acetyl-D-galactosaminyl-p-nitrophenyl; Homo sapiens [Yeh 2001]
- UDP-N-acetyl-D-glucosamine + beta-D-galactosyl-1,3-N-acetyl-D-galactosaminyl-R -> UDP + beta-D-galactosyl-1,3-(N-acetyl-beta-D-glucosaminyl-1,6)-N-acetyl-D-galactosaminyl-R; Mus musculus [Yeh 2001]
- UDP-N-acetyl-D-glucosamine + beta-D-galactosyl-1,3-N-acetyl-D-galactosaminyl-R -> UDP + beta-D-galactosyl-1,3-(N-acetyl-beta-D-glucosaminyl-1,6)-N-acetyl-D-galactosaminyl-R (elongation); Homo sapiens [Brockhausen 1991a, Vavasseur 1994]
- UDP-N-acetyl-D-glucosamine + beta-D-galactosyl-1,3-N-acetyl-D-galactosaminyl-R -> UDP + beta-D-galactosyl-1,3-(N-acetyl-beta-D-glucosaminyl-1,6)-N-acetyl-D-galactosaminyl-R (enzyme competes with core 2 beta6-GlcNAc transferase, EC 2.4.1.102, for same substrates); Homo sapiens [Brockhausen 1991a]
- UDP-N-acetyl-D-glucosamine + beta-D-galactosyl-1,3-N-acetyl-D-galactosaminyl-R -> UDP + beta-D-galactosyl-1,3-(N-acetyl-beta-D-glucosaminyl-1,6)-N-acetyl-D-galactosaminyl-R (i.e. core class 1); Homo sapiens [Brockhausen 1991a, Vavasseur 1994, Yeh 2001]
- UDP-N-acetyl-D-glucosamine + methyl 9-[[2-(acetylamino)-2-deoxy-beta-D-glucopyranosyl-(1-2)-6-deoxy-alpha-D-mannopyranosyl-(1-3)-[6-deoxy-alpha-D-mannopyranosyl-(1-6)]-beta-D-mannopyranosyl]oxy]nonanoate -> UDP + methyl 9-[[2-(acetylamino)-2-deoxy-beta-D-glucopyranosyl-(1-2)-6-deoxy-alpha-D-mannopyranosyl-(1-3)-[2-(acetylamino)-2-deoxy-beta-D-glucopyranosyl-(1-2)-6-deoxy-alpha-D-mannopyranosyl-(1-6)]-beta-D-mannopyranosyl]oxy]nonanoate (synthetic hydrophobic tetrasaccharide substrate); Oryctolagus cuniculus [Alton 1994]

Metals and ions:
- no activation by Ca2+, Mg2+, Zn2+; Sus scrofa [Schachter 1989]
- Co2+ (activation); Sus scrofa [Schachter 1989]
- Mn2+ (activation, 10-40 mM); Sus scrofa [Schachter 1989]
- Mn2+ (not required); Homo sapiens [Brockhausen 1991a]

Activators (+):
- Triton X-100 (stimulation, 0.1% v/v); Sus scrofa [Schachter 1989]

Inhibitors (-):
- EDTA (83% inhibition at 10 mM); Sus scrofa [Schachter 1989]

KM:
- 0.13 mM for methyl 9-[[2-(acetylamino)-2-deoxy-beta-D-glucopyranosyl-(1-2)-6-deoxy-alpha-D-mannopyranosyl-(1-3)-[6-deoxy-alpha-D-mannopyranosyl-(1-6)]-beta-D-mannopyranosyl]oxy]nonanoate; Oryctolagus cuniculus [Alton 1994]
- 0.9 mM for beta-D-galactosyl-1,3-(N-acetyl-D-glucosaminyl-1,6)-N-acetyl-D-galactosaminyl-o-nitrophenyl; Sus scrofa [Schachter 1989]
- 1.2 mM for beta-D-galactosyl-1,3-(N-acetyl-D-glucosaminyl-1,6)-N-acetyl-D-galactosaminyl-benzyl; Sus scrofa [Schachter 1989]
- 1.6 mM for UDP-N-acetyl-D-glucosamine; Sus scrofa [Schachter 1989]

Specific activity:
- 0.0000007 µmol/min/mg (CaCo-2, colonic adenocarcinoma, cells differentiated to enterocytes); Homo sapiens [Brockhausen 1991b]
- 0.0000015 µmol/min/mg (undifferentiated CaCo-2, colonic adenocarcinoma, cells); Homo sapiens [Brockhausen 1991b]
- 0.0000033 µmol/min/mg (below, EBV immortilized B-cell line, from normal patients and such with the Wiskott-Aldrich syndrome); Homo sapiens [Vavasseur 1994]
- 0.000006 µmol/min/mg (normal granulocytes); Homo sapiens [Brockhausen 1991a]
- 0.000032 µmol/min/mg; Homo sapiens [Vavasseur 1994]

Function:
- metabolism (O-glycan biosynthesis pathways and proposed O-glycan structures of selected glycosyltransferases, overview. Core 1 dominates the O-glycan repertoire. Core 1 can be further elongated by extended C1 beta3GnT3 enzyme to form extended core 1 structure, or be modified by C2 beta6GnT1 enzyme, EC 2.4.1.102, to form core 2 O-glycans. Regulation of O-glycan biosynthesis, overview. The extended C1 beta3GnT3 is competing withthe endogenous ST3Gal); Homo sapiens [Liu 2015]

Localisation:
- extracellular; Homo sapiens [El-Battari 2003]
- membrane; Sus scrofa [Schachter 1989]
- microsome; Sus scrofa, Homo sapiens [Schachter 1989, Higgins 1991]

Source tissue:
- low activity or absent in rat liver, stomach and submaxillary glands and pig submaxillary glands; Rattus norvegicus, Sus scrofa [Schachter 1989]
- not detectable in acute myeloid leukemia blast cell line and chronic myelogenous leukemia granulocyte cell line; Homo sapiens [Brockhausen 1991a]
- B-cell (EBV immortilized B-cell line, from normal patients and such with the Wiskott-Aldrich syndrome); Homo sapiens [Higgins 1991]
- blood platelet; Homo sapiens [Vavasseur 1994]
- Caco-2 cell; Homo sapiens [Brockhausen 1991b]
- colon; Rattus norvegicus, Sus scrofa, Homo sapiens [Schachter 1989, Yeh 2001]
- colonic adenocarcinoma cell; Homo sapiens [Brockhausen 1991b]
- colorectal adenocarcinoma cell; Homo sapiens [Liu 2015]
- colorectal adenoma cell (during progression to cancer); Homo sapiens [Vavasseur 1994]
- enterocyte; Homo sapiens [Brockhausen 1991b]
- gastric mucosa; Sus scrofa [Schachter 1989, Brockhausen 1983]
- granulocyte (low level, in normal, but not in leukemic cells); Homo sapiens [Brockhausen 1991a]
- HT-29 cell; Homo sapiens [Liu 2015]
- HT-29 cell (colonic carcinoma cell line); Homo sapiens [Yeh 2001]
- liver; Oryctolagus cuniculus [Alton 1994]
- placenta; Homo sapiens [Yeh 2001]
- small intestine (low content); Homo sapiens [Yeh 2001]
- T-lymphocyte; Homo sapiens, Mus musculus [Vavasseur 1994, Yeh 2001]
- vascular tissue (high endothelial venule of secondary lymphoid organs); Homo sapiens [Yeh 2001]

Post-translational modification:
- glycoprotein (secreted protein is more heavily glycosylated and sialylated than its membrane-associated counterparts); Homo sapiens [El-Battari 2003]

Subunits:
- dimer (and monomer, PAGE and SDS-PAGE); Homo sapiens [El-Battari 2003]
- monomer (and dimer, PAGE and SDS-PAGE); Homo sapiens [El-Battari 2003]

pH optimum:
- 6.7 (assay at); Homo sapiens [Higgins 1991]
- 7 (assay at); Sus scrofa, Homo sapiens [Brockhausen 1983, Vavasseur 1994]
- 7 (sharp optimum); Sus scrofa [Schachter 1989]

Temperature optimum:
- 37 °C (assay at); Homo sapiens, Sus scrofa, Oryctolagus cuniculus [Higgins 1991, Brockhausen 1983, Vavasseur 1994, Alton 1994]

Storage:
- -70°C, microsomal pig stomach enzyme preparation, detergent-free 0.25 M sucrose suspension, several years; Sus scrofa [Schachter 1989]

Cloning:
- cloning of a sequence fragment encoding the soluble catalytic domain, expression as His-tagged protein in CHO cells; Homo sapiens [Yeh 2001]
- gene B3GNT3, recombinant expression in CHO-K1 cells. Glycosylation-related genes in CHO-K1 cells are present, but strictly suppressed and regulated. CHO cells are transiently co-transfected with plasmids encoding extended C1 beta3GnT3, C2 beta6GnT1, or C3 beta3GnT6 with or without ST6Gal I or CHST4, respectively, and resulting O-glycan and core chain spectrum, overview; Homo sapiens [Liu 2015]
- isolation and cloning of full length DNA via EST and expression in CHO cells; Homo sapiens [Yeh 2001]

Purification:
- partial; Oryctolagus cuniculus [Alton 1994]

Application:
- synthesis (use of the recombinant enzyme for construction of the 6-sulfo sialyl Lewis x on extended core1 O-glycans); Homo sapiens [Yeh 2001]

Enzyme: EC 2.4.1.146: beta-1,3-galactosyl-O-glycosyl-glycoprotein beta-1,3-N-acetylglucosaminyltransferase.
Class: Transferases > Glycosyltransferases > Hexosyltransferases
Synonyms: acetylglucosaminyltransferase, uridine diphosphoacetylglucosamine-mucin beta(1-3)- (elongating), beta1,3-N-acetylglucosaminyltransferase 3, beta3GlcNAc-T (elongation), core 1 extension beta1,3-N-acetylglucosaminyltransferase, core 1 extension enzyme, core1-beta3GlcNAcT, elongation 3beta-GalNAc transferase, elongation 3beta-GalNAc-transferase, elongation beta3 Gn-T, extended C1 beta3GnT3, GlcNAcT-II, O-glycosyl-oligosaccharide-glycoprotein N-acetylglucosaminyltransferase II, uridine diphosphoacetylglucosamine-mucin beta(1-3)- (elongating) acetylglucosaminyltransferase
KEGG pathways: Mucin type O-glycan biosynthesis
MetaCyc pathways: mucin core 1 and core 2 O-glycosylation
Protein:
- Rattus norvegicus, Sus scrofa, Homo sapiens, Oryctolagus cuniculus, Mus musculus [Schachter 1989, Higgins 1991, Brockhausen 1983, Brockhausen 1991a, Brockhausen 1991b, Vavasseur 1994, Alton 1994, Yeh 2001]
- fusion with enhanced green fluorescence protein, expression in CHO cells; Homo sapiens [El-Battari 2003]
- submaxillary gland; no activity in Canis familiaris [Schachter 1989]
- B3GNT3 (Q9Y2A9); Homo sapiens [Yeh 2001]
- B3GNT3 (Q9Y2A9) (gene B3GNT3); Homo sapiens [Liu 2015]
Names used:
- beta1,3-N-acetylglucosaminyltransferase 3; Homo sapiens [Liu 2015]
- beta3GlcNAc-T (elongation); Homo sapiens [Higgins 1991]
- core 1 extension beta1,3-N-acetylglucosaminyltransferase; Homo sapiens [Yeh 2001]
- core 1 extension enzyme; Homo sapiens [Liu 2015]
- core1-beta3GlcNAcT; Homo sapiens [Yeh 2001]
- elongation 3beta-GalNAc transferase; Homo sapiens [Brockhausen 1991a]
- elongation beta3 Gn-T; Homo sapiens [Brockhausen 1991a]
- extended C1 beta3GnT3; Homo sapiens [Liu 2015]
- GlcNAcT-II; Oryctolagus cuniculus [Alton 1994]

References:
[Schachter 1989] Schachter, H.; Brockhausen, I.; Hull, E. High-performance liquid chromatography assays for N-acetylglucosaminyltransferases involved in N- and O-glycan synthesis (1989), Methods Enzymol., 179, 351-397.
[Higgins 1991] Higgins, E.A.; Siminovitch, K.A.; Zhuang, D.; Brockhausen, I.; Dennis, J.W. Aberrant O-linked oligosaccharide biosynthesis in lymphocytes and platelets from patients with the Wiskott-Aldrich syndrome (1991), J. Biol. Chem., 266, 6280-6290.
[Brockhausen 1983] Brockhausen, I.; Rachaman, E.S.; Matta, K.L.; Schachter, H. The separation by liquid chromatography (under elevated pressure) of phenyl, benzyl, and O-nitrophenyl glycosides of oligosaccharides. Analysis of substrates and products for four N-acetyl-D-glucosaminyl-transferases involved in mucin synthesis (1983), Carbohydr. Res., 120, 3-16.
[Brockhausen 1991a] Brockhausen, I.; Kuhns, W.; Schachter, H.; Matta K.L.; Sutherland, D.R.; Baker, M.A. Biosynthesis of O-glycans in leukocytes from normal donors and from patients with leukemia: increase in O-glycan core 2 UDP-GlcNAc:Galbeta3GalNAcalpha-R (GlcNAc to GalNAc) beta(1,6)-N-acetylglucosaminyltransferase in leikemic cells (1991), Cancer Res., 51, 1257-1263.
[Brockhausen 1991b] Brockhausen, I.; Romero, P.A.; Herscovics, A. Glycosyltransferase changes upon differentiation of CaCo-2 human colonic adenocarcinoma cells (1991), Cancer Res., 51, 3136-3142.
[Vavasseur 1994] Vavasseur, F.; Dole, K.; Yang, J.; Matta, K.L.; Myerscough, N.; Corfield, A.; Paraskeva, C.; Brockhausen, I. O-glycan biosynthesis in human colorectal adenoma cells during progression to cancer (1994), Eur. J. Biochem., 222, 415-424.
[Alton 1994] Alton, G.; Srivastava, G.; Kaur, K.J.; Hindsgaul, O. Use of N-acetylglucosaminyltransferases I and II in the synthesis of a dideoxypentasaccharide (1994), Bioorg. Med. Chem., 2, 675-680.
[Yeh 2001] Yeh, J.C.; Hiraoka, N.; Petryniak, B.; Nakayama, J.; Ellies, L.G.; Rabuka, D.; Hindsgaul, O.; Marth, J.D.; Lowe, J.B.; Fukuda, M. Novel sulfated lymphocyte homing receptors and their control by a Core1 extension beta1,3-N-acetylglucosaminyltransferase (2001), Cell, 105, 957-969.
[El-Battari 2003] El-Battari, A.; Prorok, M.; Angata, K.; Mathieu, S.; Zerfaoui, M.; Ong, E.; Suzuki, M.; Lombardo, D.; Fukuda, M. Different glycosyltransferases are differentially processed for secretion, dimerization, and autoglycosylation (2003), Glycobiology, 13, 941-953.
[Liu 2015] Liu, J.; Jin, C.; Cherian, R.M.; Karlsson, N.G.; Holgersson, J. O-glycan repertoires on a mucin-type reporter protein expressed in CHO cell pools transiently transfected with O-glycan core enzyme cDNAs (2015), J. Biotechnol., 199, 77-89.